Reaction: Acetyl-CoA + 5,6,8,14-Tetradehydro-3,6-dimethoxy-17-methyl-morphinan-4,7-diol <-> Coenzyme A + 7-O-Acetylsalutaridinol (SABIO-RK)